EC 2.7.7.B16: DNA primase (BRENDA) (part 2 of 2)
Reaction: dNTP + n dNTP = dN(pdN)n + n diphosphate

Protein in Pyrococcus abyssi: priS (Q9V292), priL (Q9V291) (Q9V292: small subunit, Q9V291: large subunit) [Le Breton 2007]
Natural substrates and products in Pyrococcus abyssi: NTP + n NTP -> N(pN)n + n diphosphate (the multifunctional archaeal primase is involved in priming and repair) [Le Breton 2007]
Substrates and products in Pyrococcus abyssi: dNTP + n NTP -> (dNTP)n+1 + n diphosphate (DNA primase has comparable affinities for ribonucleotides and deoxyribonucleotides. The Pabp41 subunit alone has no RNA synthesis activity but could synthesize long (up to 3 kb) DNA strands. Addition of the Pabp46 subunit increases the rate of DNA synthesis but decreases the length of the DNA fragments synthesized and confers RNA synthesis capability. DNA primase also displayed DNA polymerase, gapfilling, and strand-displacement activities) [Le Breton 2007]; NTP + n NTP -> N(pN)n + n diphosphate (DNA primase has comparable affinities for ribonucleotides and deoxyribonucleotides. The Pabp41 subunit alone has no RNA synthesis activity but could synthesize long (up to 3 kb) DNA strands. Addition of the Pabp46 subunit increases the rate of DNA synthesis but decreases the length of the DNA fragments synthesized and confers RNA synthesis capability. DNA primase also displayed DNA polymerase, gapfilling, and strand-displacement activities) [Le Breton 2007]
Metals and ions in Pyrococcus abyssi: Mg2+ (optimal concentration: 10 mM. Activity is dependent on the presence of Mg2+ and Mn2+. Increased MgCl2 concentrations only slightly enhance NTP incorporation, in contrast to MnCl2) [Le Breton 2007]; Mn2+ (optimal concentration: 5 mM. Activity is dependent on the presence of Mg2+ and Mn2+. Increased MgCl2 concentrations only slightly enhance NTP incorporation, in contrast to MnCl2) [Le Breton 2007]
KM in Pyrococcus abyssi: kinetic parameters for the DNA primase under different metal ion conditions [Le Breton 2007]
Function in Pyrococcus abyssi: physiological function (the heterodimeric primase complex is necessary for archaeal survival) [Le Breton 2007]
Subunits in Pyrococcus abyssi: heterodimer (1 * 41000 + 1 * 46000, calculated from sequence) [Le Breton 2007]
Molecular weight in Pyrococcus abyssi: 41000 Da (1 * 41000 + 1 * 46000, calculated from sequence) [Le Breton 2007]; 46000 Da (1 * 41000 + 1 * 46000, calculated from sequence) [Le Breton 2007]
Cloning in Pyrococcus abyssi: expression in Escherichia coli [Le Breton 2007]
Names used in Pyrococcus abyssi: Pabp41 [Le Breton 2007]; Pabp46 [Le Breton 2007]

Protein in Pyrococcus furiosus: priS (Q9P9H1), priL (Q8U4H7) (Q9P9H1: small subunit, Q8U4H7: large subunit) [Liu 2001, Augustin 2001]
Natural substrates and products in Pyrococcus furiosus: NTP + n NTP -> N(pN)n + n diphosphate (the p41-p46 complex synthesizes the primers, which can be extended in the combination with other replication proteins from Pyrococcus furiosus) [Liu 2001]
Substrates and products in Pyrococcus furiosus: dNTP + n dNTP -> dN(pdN)n + n diphosphate (the p41-p46 primase preferentially uses dNTPs compared to NTPs. DNA strand synthesis is stimulated by the addition of NTPs or by addition of ATP to the same level. ATP is the preferable initiating nucleotide for the p41-p46 complex) [Liu 2001]; NTP + n NTP -> N(pN)n + n diphosphate (the p41-p46 primase preferentially uses dNTPs compared to NTPs. The primase complex synthesizes RNA segments only when NTPs but not dNTPs are added as the substrates. When both dNTPs and NTPs exist at equal concentrations, no RNA products are observed. ATP is the preferable initiating nucleotide for the p41-p46 complex) [Liu 2001]
Metals and ions in Pyrococcus furiosus: Zn2+ (the zinc ion is located within the loop region between beta-strand 6 and the prominent helix alpha4. It is coordinated by Cys 106 and His 108 of the loop and Cys114and Cys117 at the beginning of helix alpha4) [Augustin 2001]
Subunits in Pyrococcus furiosus: heterodimer (1 * 46209 (large subunit Pfup46) + 1 * 40772 (small subunit Pfup41), calculated from sequence) [Liu 2001]; the Pfup46 protein increases the affinity of the primase to DNA by forming a complex with the catalytic Pfup41 subunit [Liu 2001]
Molecular weight in Pyrococcus furiosus: 40772 Da (1 * 46209 (large subunit Pfup46) + 1 * 40772 (small subunit Pfup41), calculated from sequence) [Liu 2001]; 46209 Da (1 * 46209 (large subunit Pfup46) + 1 * 40772 (small subunit Pfup41), calculated from sequence) [Liu 2001]
Crystal structure in Pyrococcus furiosus: vapor diffusion in sitting drops at 20°C. Crystal structure of the catalytic primase subunit, 2.3 A resolution [Augustin 2001]
Cloning in Pyrococcus furiosus: cloning of the gene for the p58-like protein (gene product: Pfup46), expression in Escherichia coli [Liu 2001]

Protein in Thermococcus nautili: studied in [Beguin 2015]
Substrates and products in Thermococcus nautili: primase PolpTN2 is able to prime the synthesis of dsDNA by Taq DNA polymerase and by DNA polymerase PolB encoded by the chromosome of Thermococcus nautili using M13mp18ssDNA as a template, method development and evaluation, overview. Mechanism of template-free synthesis of seeds by PolB and PolpTN2 from dNTP substrates [Beguin 2015]
Metals and ions in Thermococcus nautili: Ca2+ (required) [Beguin 2015]
Function in Thermococcus nautili: metabolism (helicase is not essential but accelerates the reaction. HelpTN2 is a helicase of the SF1 family also encoded by pTN2 who enhances the PolpTN2-primed synthesis of dsDNA by PolB using M13mp18 as a template) [Beguin 2015]; physiological function (DNA primase PolpTN2 and DNA polymerase PolB are essential for synthesis of dsDNA from deoxynucleotide triphosphates by producing an oligonucleotide primer. The first step of template-free DNA synthesis may involve the creation of seeds by PolpTN2 primase, which are subsequently amplified in synergy with PolB. Template?free synthesis is highly temperature?dependent) [Beguin 2015]
pH optimum in Thermococcus nautili: 7.9 (assay at) [Beguin 2015]
Temperature optimum in Thermococcus nautili: 80 °C (template-free synthesis activity) [Beguin 2015]
Temperature range in Thermococcus nautili: delayed kinetics of the reaction at low temperature [Beguin 2015]; 37 °C (coupled assay with DNA polymerase B) [Beguin 2015]; 68-80 °C (activity range of template?free synthesis, which is highly temperature-dependent) [Beguin 2015]
Names used in Thermococcus nautili: PolpTN2 [Beguin 2015]

Protein in Pyrococcus horikoshii: priS (O57934), priL (O57935) (O57934: small subunit, O57935: large subunit) [Matsui 2003, Ito 2007, Ito 2003, Ito 2001]
Natural substrates and products in Pyrococcus horikoshii: dNTP + n dNTP -> dN(pdN)n + n diphosphate (de novo DNA synthesis is 10 times more effective than RNA synthesis) [Matsui 2003]
Function in Pyrococcus horikoshii: physiological function (at the initiation of chromosomal DNA replication, DNA primases synthesize short RNA primers, which are subsequently elongated by DNA polymerases) [Ito 2001]
Variants in Pyrococcus horikoshii: Y155A/Y156A/I157A (mutation reduces PriS binding 1000fold) [Ito 2007]
Subunits in Pyrococcus horikoshii: heterodimer [Ito 2007]
Crystal structure in Pyrococcus horikoshii: crystallographic studies of of the N-terminal domain (NTD) of PriL (PriLNTD; residues 1222) that bind to PriS, 2.9 A resolution [Ito 2007]; cocrystalization with uridine 5'-triphosphate allowing confirmation of the location of the active site. Construction of a model between the DNA primase and a primer/template DNA based on the complex structure for the primer synthesis [Ito 2003]; hanging-drop vapor diffusion method at 20°C, with polyethylene glycol 8000 as the precipitant. The crystals belong to the P3(2)21 with unit-cell parameters a = b = 77.8, c = 129.6 A, and alpha = beta = 90°, gamma = 120°. Crystals of the selenomethionine derivative are obtained by means of a cross-seeding method using native crystals. The data for the native and selenomethionine-substituted crystals are collected to 1.8 and 2.2 A resolution [Ito 2001]
Cloning in Pyrococcus horikoshii: hexa-histidine tagged enzyme is expressed in Escherichia coli [Ito 2003]; overexpression in Escherichia coli as a fusion protein with a hexa-histidine tag [Ito 2001]

Protein in Sulfolobus islandicus: studied in [Lipps 2004]
Metals and ions in Sulfolobus islandicus: Mn2+ (in a MnCl2-soaked crystal, a Mn2+ is bound to one of the oxygens of the Asp111 side chain) [Lipps 2004]
Crystal structure in Sulfolobus islandicus: structure-function analysis of the pRN1 primase-polymerase domain. The crystal structure shows a central depression lined by conserved residues. Mutations on one side of the depression reduce DNA affinity. On the opposite side of the depression cluster three acidic residues and a histidine, which are required for primase and DNA polymerase activity. One acidic residue binds a manganese ion, suggestive of a metal-dependent catalytic mechanism. The structure does not show any similarity to DNA polymerases, but is distantly related to archaeal and eukaryotic primases, with corresponding active-site residues [Lipps 2004]
Names used in Sulfolobus islandicus: DNA primase-polymerase (bifunctiional enzyme) [Lipps 2004]

Protein in Methanocaldococcus jannaschii JAL-1: priS (Q58249) [Desogus 1999]
Substrates and products in Methanocaldococcus jannaschii JAL-1: NTP + n NTP -> N(pN)n + n diphosphate (synthesise oligoribonucleotides on various pyrimidine single-stranded DNA templates poly(dT) and poly(dC). The enzyme is almost completely inactive on a poly(dA) synthetic template) [Desogus 1999]

References:
[Matsui 2003] Matsui, E.; Nishio, M.; Yokoyama, H.; Harata, K.; Darnis, S.; Matsui, I. Distinct domain functions regulating de novo DNA synthesis of thermostable DNA primase from hyperthermophile Pyrococcus horikoshii (2003), Biochemistry, 42, 14968-14976.
[Ito 2007] Ito, N.; Matsui, I.; Matsui, E. Molecular basis for the subunit assembly of the primase from an archaeon Pyrococcus horikoshii (2007), FEBS J., 274, 1340-1351.
[Ito 2003] Ito, N.; Nureki, O.; Shirouzu, M.; Yokoyama, S.; Hanaoka, F. Crystal structure of the Pyrococcus horikoshii DNA primase-UTP complex: implications for the mechanism of primer synthesis (2003), Genes Cells, 8, 913-923.
[Ito 2001] Ito, N.; Nureki, O.; Shirouzu, M.; Yokoyama, S.; Hanaoka, F. Crystallization and preliminary X-ray analysis of a DNA primase from hyperthermophilic archaeon Pyrococcus horikoshii (2001), J. Biochem., 130, 727-730.
[Liu 2001] Liu, L.; Komori, K.; Ishino, S.; Bocquier, A.A.; Cann, I.K.; Kohda, D.; Ishino, Y. The archaeal DNA primase: biochemical characterization of the p41-p46 complex from Pyrococcus furiosus (2001), J. Biol. Chem., 276, 45484-45490.
[Le Breton 2007] Le Breton, M.; Henneke, G.; Norais, C.; Flament, D.; Myllykallio, H.; Querellou, J.; Raffin, J.P. The heterodimeric primase from the euryarchaeon Pyrococcus abyssi: a multifunctional enzyme for initiation and repair? (2007), J. Mol. Biol., 374, 1172-1185.
[Augustin 2001] Augustin, M.A.; Huber, R.; Kaiser, J.T. Crystal structure of a DNA-dependent RNA polymerase (DNA primase) (2001), Nat. Struct. Biol., 8, 57-61.
[Desogus 1999] Desogus, G.; Onesti, S.; Brick, P.; Rossi, M.; Pisani, F.M. Identification and characterization of a DNA primase from the hyperthermophilic archaeon Methanococcus jannaschii (1999), Nucleic Acids Res., 27, 4444-4450.
[Lipps 2004] Lipps, G.; Weinzierl, A.O.; von Scheven, G.; Buchen, C.; Cramer, P. Structure of a bifunctional DNA primase-polymerase (2004), Nat. Struct. Mol. Biol., 11, 157-162.
[Beguin 2015] Beguin, P.; Gill, S.; Charpin, N.; Forterre, P. Synergistic template-free synthesis of dsDNA by Thermococcus nautili primase PolpTN2, DNA polymerase PolB, and pTN2 helicase (2015), Extremophiles, 19, 69-76.